Pathway: S-adenosyl-L-methionine biosynthesis
Organism: Helicobacter pylori (strain Shi470)

Class: Amino-acid biosynthesis

Sub-pathway: S-adenosyl-L-methionine from L-methionine
Step 1 of 1: S-adenosylmethionine synthase, gene metK (HPSH_01010), UniProt B2US27, EC 2.5.1.6
  L-methionine + ATP + H2O = S-adenosyl-L-methionine + phosphate + diphosphate [RHEA:21080]
  Cofactors: Mg(2+), K(+)
  Location: Cytoplasm
  Function: Catalyzes the formation of S-adenosylmethionine (AdoMet) from methionine and ATP. The overall synthetic reaction is composed of two sequential steps, AdoMet formation and the subsequent tripolyphosphate hydrolysis which occurs prior to release of AdoMet from the enzyme.
  Evidence for the pathway: by sequence model
